Glycolysis / Gluconeogenesis in Cereibacter sphaeroides
Subsystem of Imam2013 - Metabolic network in Rhodobacter sphaeroides (iRsp1140) (BioModels MODEL1304240000), a genome-scale metabolic model of Cereibacter sphaeroides. It holds 17 reactions and 28 genes.

1. aldehyde dehydrogenase
   D-Glyceraldehyde + NAD + H2O ⇌ D-Glycerate + NADH + 2 H  (cytosol)
   Genes: RSP_4003 or RSP_3740 or RSP_2372 or RSP_1507 or RSP_1292

2. aldehyde dehydrogenase
   4-Aminobutyraldehyde + NAD + H2O ⇌ 4-Aminobutanoate + NADH + 2 H  (cytosol)
   Genes: RSP_4003 or RSP_3740 or RSP_2372 or RSP_1507 or RSP_1292

3. phosphoglucomutase
   D-Glucose1-phosphate ⇌ D-Glucose6-phosphate  (cytosol)
   Genes: RSP_2883

4. glucokinase
   ATP + D-Glucose ⇌ ADP + D-Glucose6-phosphate + H  (cytosol)
   Genes: RSP_2875

5. glucose-6-phosphate isomerase
   D-Glucose6-phosphate ⇌ D-Fructose6-phosphate  (cytosol)
   Genes: RSP_2736

6. 6-phosphofructokinase
   ATP + D-Fructose6-phosphate → ADP + D-Fructose1,6-bisphosphate + H  (cytosol)
   Genes: RSP_2334

7. glyceraldehyde-3-phosphate dehydrogenase
   D-Glyceraldehyde3-phosphate + Orthophosphate + NAD ⇌ 3-Phospho-D-glyceroylphosphate + NADH + H  (cytosol)
   Genes: RSP_2959 or RSP_4211 or RSP_3269

8. phosphoglycerate kinase
   ATP + 3-Phospho-D-glycerate ⇌ ADP + 3-Phospho-D-glyceroylphosphate  (cytosol)
   Genes: RSP_4044

9. phosphoglyceromutase
   2-Phospho-D-glycerate ⇌ 3-Phospho-D-glycerate  (cytosol)
   Genes: RSP_0934

10. phosphopyruvate hydratase
   2-Phospho-D-glycerate ⇌ Phosphoenolpyruvate + H2O  (cytosol)
   Genes: RSP_2491

11. pyruvate kinase
   ADP + Phosphoenolpyruvate + H → ATP + Pyruvate  (cytosol)
   Genes: RSP_1766 or RSP_1848

12. pyruvate dehydrogenase
   CoA + NAD + Pyruvate → Acetyl-CoA + CO2 + NADH  (cytosol)
   Genes: (RSP_4047 and RSP_4049 and RSP_4050 and RSP_2968) or (RSP_4047 and RSP_4049 and RSP_4050 and RSP_0962) or (RSP_3974 and RSP_4050 and RSP_2968)

13. pyruvate kinase
   GDP + Phosphoenolpyruvate + H → GTP + Pyruvate  (cytosol)
   Genes: RSP_1766 or RSP_1848

14. pyruvate kinase
   dADP + Phosphoenolpyruvate + H → dATP + Pyruvate  (cytosol)
   Genes: RSP_1766 or RSP_1848

15. pyruvate kinase
   dGDP + Phosphoenolpyruvate + H → dGTP + Pyruvate  (cytosol)
   Genes: RSP_1766 or RSP_1848

16. alcohol dehydrogenase class III
   Ethanol + NAD ⇌ Acetaldehyde + NADH + H  (cytosol)
   Genes: RSP_1824 or RSP_2576 or RSP_2799 or RSP_3537

17. aldehyde dehydrogenase
   Acetaldehyde + NAD + H2O ⇌ Acetate + NADH + 2 H  (cytosol)
   Genes: RSP_4003 or RSP_3740 or RSP_2372 or RSP_1507 or RSP_1292 or RSP_3656